ATG12 (Homo sapiens): relations recorded in Comparative Toxicogenomics Database
Pathway Commons computed the links between genes from records about chemicals. Many just mean that two genes share a chemical or a treatment in the cited papers.

ATG12 changes the state of PTK2 [PMID 25268046].
ATG12 has its expression controlled by FOXO1 [PMID 33146789]; FOXO3 [PMID 33146789]; SMAD4 [PMID 25268046]; TFEB [PMID 29307831]; TP53 [PMID 23380477].
ATG12 has its state changed by ABCB1 [PMID 15112361, 25293876]; ABCC1 [PMID 12018890, 23052202, 28978663]; ALDH1A1 [PMID 27793605, 28978663]; ALDH1A2 [PMID 10862743, 12547725, 16166285, 16368932, 16818722, 16982809 and 4 more]; ALDH1A3 [PMID 16207763, 16836633, 17473173, 17526768, 18831967, 21138835 and 1 more]; AQP7 [PMID 11972053, 32406909]; AQP9 [PMID 11972053, 15336539, 16968895, 19100828, 19341753, 23563754 and 3 more]; AS3MT [PMID 28537708, 32406909]; CSF3 [PMID 22940758, 28978663]; CTSL [PMID 23968587, 32406909]; CYP26A1 [PMID 18059332, 28978663]; CYP26B1 [PMID 28978663, 29379198]; DAPK2 [PMID 28978663]; GSTO1 [PMID 16930657, 32406909]; HCAR2 [PMID 16386710, 28978663]; HCAR3 [PMID 16386710, 28978663]; HMOX1 [PMID 21660147, 28978663]; PNP [PMID 12928150, 19248796, 32406909]; PPARG [PMID 28978663]; PTGDS [PMID 16386710, 28978663]; PTGS1 [PMID 16386710, 28978663]; RDH10 [PMID 16982809, 28978663]; SDR16C5 [PMID 27793605, 28978663]; SLC22A1 [PMID 24947867, 25293876]; SLC2A1 [PMID 17064664, 28978663].
ATG12 has its state changed by SLCO1A2 [PMID 24947867, 25293876]; SLCO1B1 [PMID 16479312, 24947867, 25293876, 32406909]; SLCO1B3 [PMID 24947867, 25293876]; SLCO2A1 [PMID 24947867, 25293876]; SLCO2B1 [PMID 24947867, 25293876]; SLCO5A1 [PMID 24947867, 25293876].
ATG12 is affected by (+)-Tetrandrine [PMID 26822499]; 2-(2-amino-3-methoxyphenyl)chromen-4-one [PMID 34439521]; 5-fluorouracil [PMID 16510598]; Arsenic Trioxide [PMID 28978663, 29307831, 30032600, 30225639, 32112876, 32781346]; CGP 52608 [PMID 28238834]; Glyphosate [PMID 31874349]; N-acetyl-L-cysteine [PMID 20543569, 29307831, 30205151, 33146789, 34439521]; Nonidet P-40 [PMID 26552463]; Resveratrol [PMID 23557933]; Selenium [PMID 19244175]; Vitamin E [PMID 19244175]; Zinc deficiency [PMID 18593933]; acrolein [PMID 30205151]; aflatoxin B1 [PMID 27153756]; all-trans-retinoic acid [PMID 28978663]; arsenite(3-) [PMID 32406909]; artesunate [PMID 30551460]; astaxanthin [PMID 34439521]; atrazine [PMID 22378314]; benzo[a]pyrene diol epoxide I [PMID 20018196]; bisphenol A [PMID 26746108, 27539358, 30228064, 30816183, 34439521]; buprofezin [PMID 36287832]; butanal [PMID 26079696]; cadmium dichloride [PMID 33127495]; carbamazepine [PMID 25979313].
ATG12 is affected by chloramphenicol [PMID 17457038]; cobalt dichloride [PMID 19376846, 23380477]; copper(II) sulfate [PMID 19549813]; cordycepin [PMID 36881089]; cypermethrin [PMID 27704156]; dicrotophos [PMID 28302478]; doxorubicin [PMID 29803840, 31226464]; embelin [PMID 28722333]; ethyl methanesulfonate [PMID 23649840]; fingolimod hydrochloride [PMID 25939952]; formaldehyde [PMID 23649840]; galangin [PMID 25268046]; geraniol [PMID 30141137]; gossypetin [PMID 25622137]; hydrogen peroxide [PMID 23726866]; hydroquinone [PMID 37148176]; methotrexate [PMID 21678067]; methyl methanesulfonate [PMID 23649840]; methylparaben [PMID 31745603]; nickel atom [PMID 23638002]; oligopeptide [PMID 24875536]; paracetamol [PMID 21420995, 33387578]; paraquat [PMID 22982048, 27220436]; phenobarbital [PMID 19159669]; pyrroloquinoline quinone [PMID 31226464].
ATG12 is affected by quercetin [PMID 25293876]; raloxifene hydrochloride [PMID 25537862]; rotenone [PMID 30141137]; sodium arsenite [PMID 28595984]; thymoquinone [PMID 31298468]; torcetrapib [PMID 23228038]; trovafloxacin [PMID 33609687, 35537566]; vorinostat [PMID 20543569].
ATG12 is in a complex with ATG5 [PMID 12665549, 14681455, 24553140, 25787994]; FOXO1; FOXO3; G3BP1; RORA.